# UDP-N-acetylgalactosamine-undecaprenyl-phosphate N-acetylgalactosaminephosphotransferase
EC 2.7.8.40
Class: Transferases > Transferring phosphorus-containing groups > Transferases for other substituted phosphate groups
Systematic name: UDP-N-acetyl-alpha-D-galactosamine:ditrans,octacis-undecaprenyl phosphate N-acetyl-D-galactosaminephosphotransferase
Also called: WecP; UDP-GalNAc:polyprenol-P GalNAc-1-P transferase; UDP-GalNAc:undecaprenyl-phosphate GalNAc-1-phosphate transferase

Reaction:
* UDP-N-acetyl-alpha-D-galactosamine + ditrans,octacis-undecaprenyl phosphate = UMP + N-acetyl-alpha-D-galactosaminyl-diphospho-ditrans,octacis-undecaprenol

Reactions in KEGG:
* UDP-N-acetyl-D-galactosamine + di-trans,poly-cis-Undecaprenyl phosphate <=> UMP + N-Acetyl-alpha-D-galactosaminyl-diphospho-ditrans,octacis-undecaprenol (R10465)

Substrates:
* UDP-N-acetyl-alpha-D-galactosamine; ditrans,octacis-undecaprenyl phosphate

Products:
* UMP; N-acetyl-alpha-D-galactosaminyl-diphospho-ditrans,octacis-undecaprenol

Comment:
* The enzyme catalyses a step in the assembly of the repeating-unit of the O-antigen of the Gram-negative bacterium Aeromonas hydrophila AH-3. The enzyme shows no activity with UDP-N-acetyl-alpha-D-glucosamine (cf. EC 2.7.8.33, UDP-N-acetylglucosamine-undecaprenyl-phosphate N-acetylglucosaminephosphotransferase).

Orthologs:
* UDP-GalNAc:undecaprenyl-phosphate GalNAc-1-phosphate transferase (wecP, K21303)

History:
* EC 2.7.8.40 created 2013

References:
* Merino S et al. A UDP-HexNAc:polyprenol-P GalNAc-1-P transferase (WecP) representing a new subgroup of the enzyme family. J Bacteriol 193:1943-52 (2011) PMID:21335454
